Complex: CL-LK-MASP2 lectin-protease complex
Organism: Homo sapiens
Complex Portal accession: CPX-6240
Also called: Collectin10-Collectin-11-MASP2 complex; COLEC10-COLEC11-MASP2 lectin-protease complex; Collectin CL-LK-MASP2 complex

Calcium-dependent pattern-recognition receptor and serine protease complex of the lectin pathway (LP) of complement activation. Activates the LP by binding sugar moieties of pathogen-associated molecular patterns (PAMPs) displayed on microbes via the lectin COLEC10-COLEC11 subcomplex. Binds preferentially to high-mannose oligosaccharides with at least one terminal alpha-1,2-linked mannose epitope, l-fucose, galactose, N-acetylglucosamine, N-acetylgalactosamine, fucosylated glycans and lipopolysaccharides. MASP2 protease is probably activated by cleavage by a MASP1 from a neighbouring CL-LK-MASP1 complex (CPX-6181) and in turn cleaves and activates complement precursors C4 (P0C0L4) and C2 (P06681) to form C3 convertase complexes C4b2a-A (CPX-5675) and C4b2a-B (CPX-6156). Also plays a role in apoptosis through its ability to bind in a calcium-independent manner the DNA present at the surface of apoptotic cells and to activate the complement in response to this binding.

Properties: Collagen-like coiled-coil helices of COLEC10 and COLEC11 in the ratio of 1:2 form stable trimers that associate in their N-terminal half to form a stalk and terminate in a C-terminal globular domain. These trimers further oligomerize through their N‐terminal regions. The collagen‐like triple helix domain provides the interaction site for MASPs. MASP1 protruding from CL-LK-MASP1 complex (CPX-6181) probably binds and activates MSAP2 protease in this complex possibly forming a larger complex. MASP2 is activated by proteolytic cleavage into a heavy and light chain which remain bound to each other within the larger complex. MAp19 (sMAP) is an isoform of MASP2 (O00187-2) and may act as an accessory protein of this complex.

Gene Ontology: calcium ion binding (GO:0005509); extracellular space (GO:0005615); carbohydrate binding (GO:0030246); pattern recognition receptor activity (GO:0038187); extrinsic component of external side of plasma membrane (GO:0031232); cell surface pattern recognition receptor signaling pathway (GO:0002752); complement activation, lectin pathway (GO:0001867); serine-type endopeptidase activity (GO:0004252); proteolysis (GO:0006508); serine-type endopeptidase complex (GO:1905370); positive regulation of opsonization (GO:1903028); DNA binding (GO:0003677)

Components:
MASP2 processed chain (Mannan-binding lectin serine protease 2, UniProt O00187-PRO_0000027599)
MASP2 processed chain (Mannan-binding lectin serine protease 2, UniProt O00187-PRO_0000027600)
COLEC11 (Collectin-11, UniProt Q9BWP8)
COLEC10 (Collectin-10, UniProt Q9Y6Z7)

EC: 3.4.21
PDB structures: 4ymd, 1szb, 2j64, 4yli
Evidence: biological system reconstruction evidence based on inference from background scientific knowledge used in manual assertion (ECO:0005547)
References: PMID 26489954, PMID 25912189, PMID 24174618, PMID 20956340